Possible Homo sapiens genes, matched automatically to the figure's text: IL18, PYCARD, NLRP3, IL1B

Caption: Proposed model for NLRP3 inflammasome signaling pathway involved in inflammatory pathogenesis of coronary atherosclerosis. Stimulated PBMCs orchestrate activation of NLRP3 inflammasome due to the upregulation of the expression of NLRP3, ASC, caspase-1, and their downstream mediators, leading to atherosclerotic progression. NLRP3, nucleotide-binding oligomerization domain, leucine rich repeat, and pyrin domain-containing protein 3; PBMCs, peripheral blood monocytes; ASC, apoptosis-associated speck-like protein containing a CARD.
Paper: NLRP3 inflammasome expression in peripheral blood monocytes of coronary heart disease patients and its modulation by rosuvastatin. Jian Zhu, et al. Mol Med Rep. 2019 Aug;20(2):1826-1836. PMC6625427, F5
Pathway figure: Proposed model for NLRP3 inflammasome signaling pathway involved in inflammatory pathogenesis of coronary atherosclerosis
